Progesterone
organism not stated, Comparative Toxicogenomics Database, MeSH D011374

Progesterone results in decreased expression of:
- ALDH1A3, ATP1B1, BCAT1, BCL6, CAPN6, CITED2, CYP26A1, DEPP1, DKK1, ELL2, ENPP1, ERRFI1, FOXO1, G0S2, GPX3, IGFBP1, IL1R1, IRS2, ISG20, MAOA, MT1E, MT1F, MT1G, MT1H, MT1X, MUC1, NFIL3, PAEP, PFKFB3, PIP5K1B, PLCB4, PLPP3, PTGER2, REV3L, RGCC, SCGB2A2, SGK1, SLC15A2, SLC2A3, SPP1, STC1, TGFB2 (PMID 17510236)

Progesterone results in increased expression of:
- BCL2, FBN1, HMGA2, MARCKS, MEST, MMP11, OLFM1, PCK1, PENK, PGR, RRM1, SFRP4, TGFBI, THY1, TK1 (PMID 17510236)

Progesterone binds to protein:
- AR (PMID 25349334)
- PGR (PMID 14667981)
- PGRMC1 (PMID 37087062)

Progesterone results in increased activity of protein mutant form:
- AR (PMID 28757136)

Progesterone affects the expression of mRNA:
- GFAP (PMID 10987130)

Progesterone results in decreased secretion of protein:
- GNRH1 (PMID 15976512)

Progesterone results in increased activity of protein:
- HSD11B1 (PMID 19696010)

Progesterone affects the expression of:
- OXTR (PMID 17765941)

Progesterone affects the activity of protein:
- SERBP1 (PMID 15814896)

Progesterone results in decreased activity of protein:
- TLR4 (PMID 22546503)

Progesterone results in increased susceptibility to protein:
- TRH (PMID 22785235)

Progesterone results in increased expression of mRNA:
- ZEB1 (PMID 18622689)

Interactions in context:
- Progesterone inhibits the reaction [AKR1B10 protein results in increased reduction of 4-(N-methyl-N-nitrosamino)-1-(3-pyridyl)-1-butanone] (PMID 28257955)
- AKR1C1 protein results in decreased activity of Progesterone (PMID 19320734)
- Progesterone inhibits the reaction [AKR1C1 protein results in increased reduction of 4-(N-methyl-N-nitrosamino)-1-(3-pyridyl)-1-butanone] (PMID 28257955)
- AKR1C18 protein results in increased degradation of Progesterone (PMID 20421595)
- Progesterone inhibits the reaction [AKR1C2 protein results in increased reduction of 4-(N-methyl-N-nitrosamino)-1-(3-pyridyl)-1-butanone] (PMID 28257955)
- Progesterone inhibits the reaction [AKR1C4 protein results in increased reduction of 4-(N-methyl-N-nitrosamino)-1-(3-pyridyl)-1-butanone] (PMID 28257955)
- AVP protein results in decreased secretion of Progesterone (PMID 4060975)
- [Arsenic results in increased activity of CASP3 protein] which results in increased abundance of Progesterone (PMID 22963862)
- CASP3 protein affects the reaction [FSHB protein results in increased abundance of Progesterone] (PMID 22963862)
- F2 protein inhibits the reaction [CGB3 protein results in increased chemical synthesis of Progesterone] (PMID 22207716)
- CYP17A1 protein results in increased metabolism of Progesterone (PMID 24451217)
- [Progesterone co-treated with NR1I2 protein] results in increased expression of CYP3A23-3A1 mRNA (PMID 10707959)
- Progesterone inhibits the reaction [EGF protein results in increased chemical synthesis of Phospholipids] (PMID 8364119)
- FSHB protein results in increased abundance of Progesterone (PMID 22963862)
- FSHB protein results in increased chemical synthesis of Progesterone (PMID 20734245)
- IGF1 protein results in increased secretion of Progesterone (PMID 23548939)
- RETN protein inhibits the reaction [IGF1 protein results in increased secretion of Progesterone] (PMID 23548939)
- Progesterone inhibits the reaction [Lipopolysaccharides results in increased secretion of IL6 protein] (PMID 22546503)
- LHB protein affects the chemical synthesis of Progesterone (PMID 19819952)
- Progesterone promotes the reaction [NCOA1 protein binds to NR1I2 protein] (PMID 10707959)
- Progesterone promotes the reaction [NRIP1 protein binds to NR1I2 protein] (PMID 10707959)
- Progesterone binds to and results in decreased activity of NR3C1 protein (PMID 15736964)
- Progesterone binds to and results in decreased activity of NR3C2 protein (PMID 14667981, 15761029)
- PGR protein affects the reaction [Progesterone inhibits the reaction [TNF protein results in increased expression of PTGS2]] (PMID 21543431)
- Progesterone binds to and results in increased activity of PGR protein (PMID 15845616)
- N-(2-(4-bromocinnamylamino)ethyl)-5-isoquinolinesulfonamide inhibits the reaction [[PRKACA protein mutant form co-treated with Testosterone] results in increased chemical synthesis of Progesterone] (PMID 18535249)
- [PRKACA protein mutant form co-treated with Testosterone] results in increased chemical synthesis of Progesterone (PMID 18535249)
- Estradiol promotes the reaction [Progesterone promotes the reaction [TRH protein results in increased expression of PRL mRNA]] (PMID 22785235)
- Progesterone promotes the reaction [Estradiol promotes the reaction [TRH protein results in increased expression of PRL mRNA]] (PMID 22785235)
- Progesterone promotes the reaction [TRH protein results in increased expression of PRL mRNA] (PMID 22785235)
- Progesterone inhibits the reaction [TNF protein promotes the reaction [RELA protein binds to PTGS2 promoter]] (PMID 21543431)
- Progesterone inhibits the reaction [TNF protein results in increased expression of PTGS2] (PMID 21543431)
- Progesterone binds to and results in decreased activity of SIGMAR1 protein (PMID 12736327, 16132061)
- SRD5A1 protein results in increased metabolism of Progesterone (PMID 12957225)
- STAR protein results in increased chemical synthesis of Progesterone (PMID 19849856)
- TP53 protein results in decreased abundance of Progesterone (PMID 18703674)

Effects on cell and tissue processes:
- [OXT protein co-treated with Estrogens co-treated with Progesterone] results in increased cell differentiation, in Mammary Glands, Animal (PMID 8344220)
- [OXT protein co-treated with Estrogens co-treated with Progesterone] results in increased cell population proliferation, in Mammary Glands, Animal, Epithelial Cells (PMID 8344220)
- [Patulin results in decreased cell population proliferation] which results in increased abundance of Progesterone (PMID 24995434)
- Progesterone promotes the reaction [INS protein results in increased lipid biosynthetic process], in Adipocytes, Cells, Cultured (PMID 3894560)
